Iodoacetic Acid
Rattus norvegicus, Comparative Toxicogenomics Database, MeSH D019807

Effects on cell and tissue processes:
- (3R)-((2,3-dihydro-5-methyl-3-((4-morpholinyl)methyl)pyrrolo-(1,2,3-de)-1,4-benzoxazin-6-yl)(1-naphthalenyl))methanone analog inhibits the reaction [Iodoacetic Acid results in increased behavioral response to pain], in Leg (PMID 30945071)
- GW 6471 inhibits the reaction [palmidrol inhibits the reaction [Iodoacetic Acid results in increased behavioral response to pain]], in Leg (PMID 30945071)
- HU 211 inhibits the reaction [Iodoacetic Acid results in increased behavioral response to pain], in Leg (PMID 30945071)
- Iodoacetic Acid results in increased behavioral response to pain, in Leg (PMID 30945071)
- palmidrol inhibits the reaction [Iodoacetic Acid results in increased behavioral response to pain], in Leg (PMID 30945071)
- Rimonabant inhibits the reaction [(3R)-((2,3-dihydro-5-methyl-3-((4-morpholinyl)methyl)pyrrolo-(1,2,3-de)-1,4-benzoxazin-6-yl)(1-naphthalenyl))methanone analog inhibits the reaction [Iodoacetic Acid results in increased behavioral response to pain]], in Leg (PMID 30945071)
- Rimonabant inhibits the reaction [HU 211 inhibits the reaction [Iodoacetic Acid results in increased behavioral response to pain]], in Leg (PMID 30945071)
- Rimonabant inhibits the reaction [palmidrol inhibits the reaction [Iodoacetic Acid results in increased behavioral response to pain]], in Leg (PMID 30945071)
- (3R)-((2,3-dihydro-5-methyl-3-((4-morpholinyl)methyl)pyrrolo-(1,2,3-de)-1,4-benzoxazin-6-yl)(1-naphthalenyl))methanone analog inhibits the reaction [Iodoacetic Acid results in decreased exploration behavior] (PMID 30945071)
- HU 211 inhibits the reaction [Iodoacetic Acid results in decreased exploration behavior] (PMID 30945071)
- Iodoacetic Acid affects exploration behavior, in Knee (PMID 36584762)
- Iodoacetic Acid results in decreased exploration behavior (PMID 30945071)
- palmidrol inhibits the reaction [Iodoacetic Acid results in decreased exploration behavior] (PMID 30945071)
- ASP8477 inhibits the reaction [Iodoacetic Acid affects locomotion involved in locomotory behavior] (PMID 29017758)
- Iodoacetic Acid affects locomotion involved in locomotory behavior (PMID 29017758)
- Iodoacetic Acid affects locomotion involved in locomotory behavior, in Knee (PMID 36584762)
- Iodoacetic Acid results in increased mononuclear cell migration, in Knee, Synovial Membrane (PMID 26817025)
- Iodoacetic Acid results in increased necrotic cell death, in Knee, Chondrocytes (PMID 26817025)
- Iodoacetic Acid affects proteoglycan biosynthetic process, in Knee (PMID 26817025)
- Iodoacetic Acid affects regulation of bone resorption, in Knee (PMID 26817025)
- Iodoacetic Acid affects regulation of ossification, in Knee (PMID 26817025)
